MNXR197515: anthocyanidin reductase [(2S)-flavan-3-ol-forming]

Reaction: pelargonidin + 3 H(+) + 2 NADPH = (-)-afzelechin + 2 NADP(+)
Mass and charge balanced.
Compounds:
- pelargonidin (MNXM1369123; chebi:144777), C15H9O5, charge -1, SMILES [O-]C1=CC2=C([O-])C=C(O)C=C2[O+]=C1C1=CC=C(O)C=C1
- H(+) (MNXM1; mnx:PROTON), H, charge 1, SMILES [H+]
- NADPH (MNXM738702; chebi:57783), C21H26N7O17P3, charge -4, SMILES NC(=O)C1=CN([C@@H]2O[C@H](COP(=O)([O-])OP(=O)([O-])OC[C@H]3O[C@@H](N4C=NC5=C4N=CN=C5N)[C@H](OP(=O)([O-])[O-])[C@@H]3O)[C@@H](O)[C@H]2O)C=CC1
- (-)-afzelechin (MNXM165247; metacycM:CPD-19096), C15H14O5, charge 0, SMILES OC1=CC=C([C@@H]2OC3=C(C[C@H]2O)C(O)=CC(O)=C3)C=C1
- NADP(+) (MNXM5; chebi:58349), C21H25N7O17P3, charge -3, SMILES NC(=O)C1=CC=C[N+]([C@@H]2O[C@H](COP(=O)([O-])OP(=O)([O-])OC[C@H]3O[C@@H](N4C=NC5=C4N=CN=C5N)[C@H](OP(=O)([O-])[O-])[C@@H]3O)[C@@H](O)[C@H]2O)=C1
EC numbers: 1.3.1.112 (anthocyanidin reductase [(2S)-flavan-3-ol-forming])

The same reaction in each source database:
- MetaCyc RXN-17720: (-)-afzelechin + 2 NADP+ <= pelargonidin + 2 NADPH + 3 H+
